# The Tube-forming Protein in the Mycobacterial Envelop (TiME) Family (TC 1.B.102)

Transporter Classification Database family. Class 1: Channels/Pores; subclass 1.B: β-Barrel Porins.

The Tube-forming Protein in the Mycobacterial Envelop (TiME) Family

Tuberculosis-causing mycobacteria have thick cell-wall and capsule layers. Protein secretion across these barriers depends on a specialized protein secretion system. Cai et al. 2021 showed that Mycobacterium tuberculosis Rv3705c and its homologous MSMEG_6251 in Mycobacterium smegmatis are tube-forming proteins in the mycobacterial envelope (TiME). Crystallographic and cryo-EM structures of these two proteins showed that both proteins form rotationally symmetric rings. Two layers of TiME rings pack together in a tail-to-tail manner into a ring-shaped complex, which, in turn, stacks together to form tubes. M. smegmatis TiME was detected mainly in the cell wall and capsule. Knocking out the TiME gene markedly decreased the amount of secreted protein in the M. smegmatis culture medium, and expression of this gene in a knocked-out strain partially restored the level of secreted protein. These structure and functional data thus suggest that TiME forms a protein transport tube across the mycobacterial outer envelope (Cai et al. 2021).

Liu et al. 2024 focused on the model organism Mycolicibacterium smegmatis, which has a cell envelope similar to that of Mycobacterium tuberculosis, as well as the TiME protein secretion tube across the mycobacterial outer envelope. Transcriptome results and analyzes of the protein compositions of a mycobacterial surface envelope, determining that more transporters and porins are induced to complement the deletion of the time gene in M. smegmatis. The TiME protein is essential for nutrient utilization, as demonstrated in the uptake experiments and growth on various monosaccharides or with amino acids as the sole carbon source. Its deletion caused bacteria to be more sensitive to anti-TB drugs and to show a growth defect at an acid pH level, indicating that TiME promotes the survival of M. smegmatis in antibiotic-containing and acidic environments. These results suggest that TiME tubes facilitate bi-directional processes for both protein secretion and nutrient uptake across the mycobacterial outer envelope.(Liu et al. 2024).